Relations of Homo sapiens BPIFB3 in Comparative Toxicogenomics Database, through Pathway Commons

BPIFB3 is affected by Aflatoxin B2 alpha [PMID 30157460]; Resveratrol [PMID 23557933]; aflatoxin B1 [PMID 30157460]; benzo[a]pyrene [PMID 27901495, 30157460]; bisphenol A [PMID 31601247].